Pathway figure: Cholesterol biosynthetic pathway
Paper: Differential Regulation of Gene Expression by Cholesterol Biosynthesis Inhibitors That Reduce (Pravastatin) or Enhance (Squalestatin 1) Nonsterol Isoprenoid Levels in Primary Cultured Mouse and Rat Hepatocytes. Elizabeth A. Rondini, et al. J Pharmacol Exp Ther. 2016 Aug;358(2):216-229. PMC4959097, Fig. 1
Text mining of the figure suggests these Homo sapiens genes: HMGCR, MVK, PMVK, MVD, IDI1, IDI2, LSS

Caption: Overview of the cholesterol biosynthetic pathway. Cholesterol synthesis inhibitors and their enzymatic targets are indicated. CYP51, lanosterol 14α-demethylase; FPPS, farnesyl pyrophosphate synthase; GGPP, geranylgeranyl pyrophosphate; GGPPS, geranylgeranyl pyrophosphate synthase; HMGCS1, 3-hydroxy-3-methylglutaryl coenzyme A (CoA) synthase 1; IDI1/2, isopentenyl-diphosphate delta isomerase 1 and 2; LSS, lanosterol synthase; MVD, mevalonate diphosphate decarboxylase; MVK, mevalonate kinase; PMVK, phosphomevalonate kinase; SQS, squalene synthase; SQE, squalene epoxidase.
